Reactions of EC class 1.1.1 outside named pathways (BKMS-react) (part 2 of 4)

118. (4R,6S)-trans-carveol + NAD+ = (4R)-carvone + NADH
   enzyme:  (EC 1.1.1); (+)-borneol dehydrogenase (EC 1.1.1.198); carveol dehydrogenase (EC 1.1.1.243)
   note: natural substrates
   ids: MetaCyc RXN-14151; BRENDA BS187896
119. 4alpha-methyl-5alpha-cholest-7-en-3-one + NADPH = 4alpha-methyl-5alpha-cholest-7-en-3beta-ol + NADP+
   enzyme: 3beta-hydroxysteroid 3-dehydrogenase (EC 1.1.1.270)
   note: Also acts on 5-α-cholest-7-en-3-one.; natural substrates
   ids: KEGG R05691; MetaCyc 1.1.1.270-RXN; BRENDA BS188003
120. (S)-2-hydroxyglutarate + NAD+ = 2-oxoglutarate + NADH + H+
   enzyme: D-2-hydroxyacid dehydrogenase (NADP+) (EC 1.1.1.272); 4-phosphoerythronate dehydrogenase (EC 1.1.1.290); L-2-hydroxycarboxylate dehydrogenase (NAD+) (EC 1.1.1.337); malate dehydrogenase (EC 1.1.1.37); 2-oxoglutarate reductase (EC 1.1.1.399)
   note: natural substrates
   ids: MetaCyc RXN-16701; SABIO-RK 9820; BRENDA BS188093
121. D-mannonate + NADP+ = D-fructuronate + NADPH
   enzyme:  (EC 1.1.1); fructuronate reductase (EC 1.1.1.57)
   note: natural substrates
   ids: MetaCyc RXN-14368; BRENDA BS188374
122. 5alpha-dihydrotestosterone + NAD+ = androstanedione + NADH + H+
   enzyme: 3beta(or 20alpha)-hydroxysteroid dehydrogenase (EC 1.1.1.210); 3alpha(17beta)-hydroxysteroid dehydrogenase (NAD+) (EC 1.1.1.239); 3alpha-hydroxysteroid 3-dehydrogenase (EC 1.1.1.357); 3alpha-hydroxysteroid 3-dehydrogenase (Si-specific) (EC 1.1.1.50); 3(or 17)beta-hydroxysteroid dehydrogenase (EC 1.1.1.51); 17beta-estradiol 17-dehydrogenase (EC 1.1.1.62)
   note: natural substrates
   ids: MetaCyc RXN-22016; SABIO-RK 11209; BRENDA BS188496,BS188506
123. hydroxyacetone + NAD+ = 2-oxopropanal + NADH
   enzyme:  (EC 1.1.1); alcohol dehydrogenase (EC 1.1.1.1); aldose reductase (EC 1.1.1.21); (R)-aminopropanol dehydrogenase (EC 1.1.1.75)
   note: natural substrates
   ids: MetaCyc RXN0-5213; SABIO-RK 9806; BRENDA BS188635
124. p-toluquinone + NADPH + H+ = NADP+ + 2-methylbenzene-1,4-diol
   enzyme: carbonyl reductase (NADPH) (EC 1.1.1.184)
   note: natural substrates
   ids: MetaCyc RXN0-5387; SABIO-RK 9899; BRENDA BS189445,BS260148
125. prostaglandin E2 + NADP+ = 15-ketoprostaglandin E2 + NADPH + H+
   enzyme: 15-hydroxyprostaglandin dehydrogenase (NAD+) (EC 1.1.1.141); prostaglandin-E2 9-reductase (EC 1.1.1.189); 15-hydroxyprostaglandin-D dehydrogenase (NADP+) (EC 1.1.1.196); 15-hydroxyprostaglandin dehydrogenase (NADP+) (EC 1.1.1.197); 15-hydroxyprostaglandin-I dehydrogenase (NADP+) (EC 1.1.1.231)
   note: natural substrates
   ids: MetaCyc RXN-23455; SABIO-RK 7998; BRENDA BS230451
126. deoxycholoyl-CoA + NAD+ = 3-oxodeoxycholoyl-CoA + NADH + H+
   enzyme: 3alpha-hydroxysteroid 3-dehydrogenase (Re-specific) (EC 1.1.1.213); 3alpha-hydroxy bile acid-CoA-ester 3-dehydrogenase (EC 1.1.1.395)
   note: natural substrates
   ids: MetaCyc 3OHSTEROXRED-RXN; BRENDA BS230637_WOP
127. decanal + NAD+ + H2O = decanoate + NADH
   enzyme: long-chain-alcohol dehydrogenase (EC 1.1.1.192)
   note: natural substrates
   ids: MetaCyc RXN-16653; SABIO-RK 6786; BRENDA BS231500
128. dodecanal + NAD+ + H2O = dodecanoate + NADH
   enzyme: long-chain-alcohol dehydrogenase (EC 1.1.1.192)
   note: natural substrates
   ids: MetaCyc RXN-16654; SABIO-RK 6793; BRENDA BS231501
129. cholic acid + NADP+ = 3-oxocholate + NADPH
   enzyme: 12alpha-hydroxysteroid dehydrogenase (EC 1.1.1.176); 3alpha-hydroxysteroid 3-dehydrogenase (Re-specific) (EC 1.1.1.213); 3beta-hydroxysteroid 3-dehydrogenase (EC 1.1.1.270); 3alpha-hydroxycholanate dehydrogenase (NADP+) (EC 1.1.1.392); 3alpha-hydroxysteroid 3-dehydrogenase (Si-specific) (EC 1.1.1.50); 3alpha-hydroxycholanate dehydrogenase (NAD+) (EC 1.1.1.52)
   note: natural substrates
   ids: MetaCyc RXN-17412; SABIO-RK 9886; BRENDA BS230636,BS257227
130. 2,5-didehydro-D-gluconate + NADH = 2-keto-L-gulonate + NAD+
   enzyme:  (EC 1.1.1); 2,5-didehydrogluconate reductase (2-dehydro-D-gluconate-forming) (EC 1.1.1.274)
   note: natural substrates
   ids: MetaCyc RXN-12105_WOP; BRENDA BS289306
131. ethyl 2-methylacetoacetate + NADPH + H+ = ethyl (2R)-methyl-(3S)-hydroxybutanoate + NADP+
   enzyme:  (EC 1.1.1); 2,5-didehydrogluconate reductase (2-dehydro-D-gluconate-forming) (EC 1.1.1.274); (S)-3-hydroxyacid-ester dehydrogenase (EC 1.1.1.280); methylglyoxal reductase (NADPH) (EC 1.1.1.283); 2,5-didehydrogluconate reductase (2-dehydro-L-gulonate-forming) (EC 1.1.1.346)
   note: natural substrates
   ids: MetaCyc RXN0-1941; BRENDA BS289309,BS437539
132. (2R,3S)-3-isopropylmalate + NAD+ = 2-oxoisocaproate + NADH + H+ + CO2
   enzyme: isocitrate-homoisocitrate dehydrogenase (EC 1.1.1.286); 3-isopropylmalate dehydrogenase (EC 1.1.1.85); homoisocitrate dehydrogenase (EC 1.1.1.87)
   note: natural substrates
   ids: MetaCyc RXN-13158; SABIO-RK 12393; BRENDA BS355845,BS383027
133. butane-1,4-diol + NADP+ = butanal-4-ol + NADPH
   enzyme:  (EC 1.1.1); alcohol dehydrogenase (NADP+) (EC 1.1.1.2)
   note: natural substrates
   ids: MetaCyc RXN-12595; BRENDA BS372590
134. UDP-4-dehydro-6-deoxy-D-glucose + NADPH = UDP-beta-L-rhamnose + NADP+
   enzyme:  (EC 1.1.1); dTDP-4-dehydrorhamnose reductase (EC 1.1.1.133)
   note: two-step reaction (see R08704+R08705); natural substrates
   ids: KEGG R03879; MetaCyc RXN-5481; BRENDA BS374794
135. (6R)-L-threo-5,6,7,8-tetrahydrobiopterin + NADP+ = (6R)-6-pyruvoyl-5,6,7,8-tetrahydropterin + NADPH + H+
   enzyme: sepiapterin reductase (L-erythro-7,8-dihydrobiopterin forming) (EC 1.1.1.153); sepiapterin reductase (L-threo-7,8-dihydrobiopterin forming) (EC 1.1.1.325)
   note: This enzyme, isolated from the bacterium Chlorobium tepidum, catalyses the final step in the de novo synthesis of tetrahydrobiopterin from GTP. cf. |FRAME: RXN-8853 "EC 1.1.1.153, sepiapterin reductase (L-erythro-7,8-dihydrobiopterin forming)"|.; natural substrates
   ids: MetaCyc RXN-13030; BRENDA BS383041
136. 3-methyl-2-buten-1-ol + NADP+ = 3-methyl-2-butenal + NADPH
   enzyme: geraniol dehydrogenase (NADP+) (EC 1.1.1.183); alcohol dehydrogenase (NADP+) (EC 1.1.1.2)
   note: natural substrates
   ids: MetaCyc RXN-23340; BRENDA BS383839
137. D-arabitol 5-phosphate + NAD+ = D-ribulose 5-phosphate + NADH + H+
   enzyme:  (EC 1.1.1); D-arabitol-phosphate dehydrogenase (EC 1.1.1.301)
   note: natural substrates
   ids: MetaCyc RXN-11107; BRENDA BS384514
138. 2-oxo-4-methylpentanoate + NADPH = (2R)-2-hydroxy-4-methylpentanoate + NADP+
   enzyme: D-2-hydroxyacid dehydrogenase (NADP+) (EC 1.1.1.272)
   note: natural substrates
   ids: MetaCyc RXN-17525; SABIO-RK 9617; BRENDA BS387200
139. 2-oxobutyrate + NADPH = (2R)-2-hydroxybutyrate + NADP+
   enzyme: D-2-hydroxyacid dehydrogenase (NADP+) (EC 1.1.1.272); D-lactate dehydrogenase (EC 1.1.1.28); ketol-acid reductoisomerase (NADP+) (EC 1.1.1.86)
   note: This enzyme, characterized from the halophilic archaeon |FRAME: TAX-2252|, catalyses a reversible stereospecific reduction of 2-ketocarboxylic acids into the corresponding D-2-hydroxycarboxylic acids. The enzyme can also use NADH as reductant, but with much lower efficiency.; natural substrates
   ids: MetaCyc RXN-13719; SABIO-RK 9610; BRENDA BS387210
140. 1-phenylpropane-1,2-dione + NADH = (1S)-1-hydroxy-1-phenylpropan-2-one + NAD+
   enzyme: pseudoephedrine dehydrogenase (EC 1.1.1.422); (R)-specific secondary alcohol dehydrogenase (NADH) (EC 1.1.1.B4)
   note: natural substrates
   ids: MetaCyc RXN-21132; BRENDA BS395293
141. 5-hydroxymethylfurfural + NADH + H+ = (furan-2,5-diyl)dimethanol + NAD+
   enzyme:  (EC 1.1.1); alcohol dehydrogenase (EC 1.1.1.1); D-xylose reductase (NADPH) (EC 1.1.1.431)
   note: natural substrates
   ids: MetaCyc RXN-10738; BRENDA BS396015
142. 5-(hydroxymethyl)furan-2-carbaldehyde + NADPH + H+ = (furan-2,5-diyl)dimethanol + NADP+
   enzyme:  (EC 1.1.1); alcohol dehydrogenase (NADP+) (EC 1.1.1.2); aryl-alcohol dehydrogenase (NADP+) (EC 1.1.1.91)
   note: natural substrates
   ids: MetaCyc RXN-22963; BRENDA BS404000
143. prostaglandin E1 + NAD+ = 15-ketoprostaglandin E1 + NADH + H+
   enzyme: 15-hydroxyprostaglandin dehydrogenase (NAD+) (EC 1.1.1.141)
   note: natural substrates
   ids: MetaCyc RXN-22266; BRENDA BS406503
144. 2-hydroxy-1-phenyl-1-propanone + NADP+ = 1-phenylpropane-1,2-dione + NADPH + H+
   enzyme: benzil reductase [(S)-benzoin forming] (EC 1.1.1.320)
   note: natural substrates
   ids: MetaCyc RXN-14054; BRENDA BS422403
145. maggiemycin + NADPH + H+ = epsilon-rhodomycinone + NADP+
   enzyme: aklaviketone reductase (EC 1.1.1.362)
   note: natural substrates
   ids: MetaCyc RXN-14859; BRENDA BS423810
146. UDP-2-acetamido-2,6-dideoxy-beta-L-arabino-4-hexulose + NADPH + H+ = UDP-2-acetamido-2,6-dideoxy-beta-L-talose + NADP+ + H+
   enzyme: UDP-2-acetamido-2,6-beta-L-arabino-hexul-4-ose reductase (EC 1.1.1.367)
   note: natural substrates
   ids: MetaCyc RXN-14994; BRENDA BS428986
147. (R)-pantoate + NAD+ = 2-dehydropantoate + NADH + H+
   enzyme: 2-dehydropantoate 2-reductase (EC 1.1.1.169)
   note: natural substrates
   ids: MetaCyc RXN-22913; BRENDA BS434500,BS434962
148. 3,7,12-trioxo-5beta-cholan-24-oic acid + NADPH + H+ = 3beta-hydroxy-7,12-dioxo-5beta-cholan-24-oic acid + NADP+
   enzyme: 3beta-hydroxycholanate 3-dehydrogenase (NADP+) (EC 1.1.1.393)
   note: natural substrates
   ids: MetaCyc RXN-12688; BRENDA BS434535
149. 3beta,7alpha-dihydroxy-5beta-cholan-24-oic acid + NAD+ = 7alpha-hydroxy-3-oxo-5beta-cholan-24-oic acid + NADH + H+
   enzyme: 3beta-hydroxycholanate 3-dehydrogenase (NAD+) (EC 1.1.1.391)
   note: natural substrates
   ids: MetaCyc RXN-17411; BRENDA BS435112
150. 3beta-Hydroxysteroid-4alpha-carboxylate + NADP+ <=> 3-Oxosteroid + CO2 + NADPH + H+
   enzyme: 3beta-hydroxysteroid-4alpha-carboxylate 3-dehydrogenase (decarboxylating) (EC 1.1.1.170)
   note: natural substrates, generic
   ids: MetaCyc RXN-13926; BRENDA BS438119
151. 6-dehydro-Virginiae butanolide-A + NADPH + H+ = (2R,3R,6S)-Virginiae butanolide-A + NADP+
   enzyme: A-factor type gamma-butyrolactone 1'-reductase (1S-forming) (EC 1.1.1.413)
   note: natural substrates
   ids: MetaCyc RXN-18643; BRENDA BS440122
152. 4-pyridoxate + NAD+ = 5-formyl-3-hydroxy-2-methylpyridine-4-carboxylate + NADH + H+
   enzyme:  (EC 1.1.1)
   note: natural substrates
   ids: MetaCyc RXN-19622; SABIO-RK 2845; BRENDA BS442213
153. 1-phenyl-1,2-propanedione + NADH + H+ = (R)-phenylacetylcarbinol + NAD+
   enzyme: (1R,2S)-ephedrine 1-dehydrogenase (EC 1.1.1.423)
   note: natural substrates
   ids: MetaCyc RXN-21133; BRENDA BS449150
154. L-xylose + NADP+ = L-xylono-1,4-lactone + NADPH + H+
   enzyme: L-xylose 1-dehydrogenase (EC 1.1.1.113); D-arabinose 1-dehydrogenase (NAD+) (EC 1.1.1.116); D-arabinose 1-dehydrogenase [NAD(P)+] (EC 1.1.1.117); D-arabinose 1-dehydrogenase (NADP+) (EC 1.1.1.427)
   note: natural substrates
   ids: KEGG R03586; SABIO-RK 3369; BRENDA BR29179
155. D-ribose + NADP+ + H2O = D-ribonate + NADPH + H+
   enzyme: ribose 1-dehydrogenase (NADP+) (EC 1.1.1.115)
   note: natural substrates
   ids: KEGG R01079; BRENDA BR29181
156. D-aldose + NAD+ = D-aldonolactone + NADH + H+
   enzyme: aldose 1-dehydrogenase (NAD+) (EC 1.1.1.121)
   note: general reaction (see R00300, R01429 and R08544); natural substrates
   ids: KEGG R02847; BRENDA BR29187
157. L-sorbose + NADP+ = 5-dehydro-D-fructose + NADPH + H+
   enzyme: sorbose 5-dehydrogenase (NADP+) (EC 1.1.1.123); 2,5-didehydrogluconate reductase (2-dehydro-D-gluconate-forming) (EC 1.1.1.274); 2,5-didehydrogluconate reductase (2-dehydro-L-gulonate-forming) (EC 1.1.1.346)
   note: natural substrates
   ids: KEGG R01694; BRENDA BR29189
158. D-fructose + NADP+ = 5-dehydro-D-fructose + NADPH + H+
   enzyme: fructose 5-dehydrogenase (NADP+) (EC 1.1.1.124); gluconate 5-dehydrogenase (EC 1.1.1.69)
   note: natural substrates
   ids: KEGG R00871,R08651; BRENDA BR29190
159. L-iditol + NAD+ = L-sorbose + NADH + H+
   enzyme: L-arabinitol 4-dehydrogenase (EC 1.1.1.12); L-iditol 2-dehydrogenase (EC 1.1.1.14); galactitol 2-dehydrogenase (EC 1.1.1.16)
   note: natural substrates
   ids: KEGG R07145; SABIO-RK 608; BRENDA BR29205
160. 5alpha-androstan-3beta,17beta-diol + NADP+ = 17beta-hydroxy-5alpha-androstan-3-one + NADPH + H+
   enzyme: 3beta-hydroxy-DELTA5-steroid dehydrogenase (EC 1.1.1.145); carbonyl reductase (NADPH) (EC 1.1.1.184); 3beta(or 20alpha)-hydroxysteroid dehydrogenase (EC 1.1.1.210); 3beta-hydroxysteroid 3-dehydrogenase (EC 1.1.1.270); 3alpha-hydroxysteroid 3-dehydrogenase (Si-specific) (EC 1.1.1.50); 3(or 17)beta-hydroxysteroid dehydrogenase (EC 1.1.1.51); 17beta-estradiol 17-dehydrogenase (EC 1.1.1.62)
   note: natural substrates
   ids: KEGG R04344; SABIO-RK 7050,8080; BRENDA BR29254
161. (6S,9R)-6-hydroxy-3-oxo-alpha-ionol + NAD+ = (6S)-6-hydroxy-3-oxo-alpha-ionone + NADH + H+
   enzyme: vomifoliol dehydrogenase (EC 1.1.1.221)
   note: natural substrates
   ids: KEGG R04412; BRENDA BR29262,BS187838
162. D-mannitol + NAD+ = D-mannose + NADH + H+
   enzyme: aldose reductase (EC 1.1.1.21); mannitol dehydrogenase (EC 1.1.1.255)
   note: natural substrates
   ids: KEGG R07135; SABIO-RK 7795; BRENDA BR29284
163. (R)-mevalonate + NAD+ = mevaldate + NADH + H+
   enzyme: mevaldate reductase (EC 1.1.1.32); hydroxymethylglutaryl-CoA reductase (EC 1.1.1.88)
   note: natural substrates
   ids: KEGG R02246; SABIO-RK 11524,2216; BRENDA BR29295
164. (R)-mevalonate + NADP+ = mevaldate + NADPH + H+
   enzyme: alcohol dehydrogenase (NADP+) (EC 1.1.1.2); mevaldate reductase (EC 1.1.1.32); mevaldate reductase (NADPH) (EC 1.1.1.33)
   note: natural substrates
   ids: KEGG R02247; SABIO-RK 2217; BRENDA BR29296
165. (R)-3-hydroxyacyl-CoA + NADP+ = 3-oxoacyl-CoA + NADPH + H+
   enzyme: acetoacetyl-CoA reductase (EC 1.1.1.36)
   note: natural substrates, generic
   ids: KEGG R01779; BRENDA BR29299
166. R-CHOH-R' + NADP+ = R-CO-R' + NADPH + H+
   enzyme: carbonyl reductase (NADPH) (EC 1.1.1.184)
   note: natural substrates
   ids: KEGG R03557; MetaCyc CARBONYL-REDUCTASE-NADPH-RXN; BRENDA BR33658
167. a long-chain alcohol + 2 NAD+ + H2O = a long-chain carboxylate + 2 NADH + 2 H+
   enzyme: long-chain-alcohol dehydrogenase (EC 1.1.1.192)
   note: natural substrates
   ids: KEGG R01998; BRENDA BR33660
168. D-iditol + NAD+ = D-sorbose + NADH + H+
   enzyme: D-iditol 2-dehydrogenase (EC 1.1.1.15)
   note: natural substrates
   ids: KEGG R02896; BRENDA BR36698
169. (6R)-2-acetyl-6-(3-acetyl-2,4,6-trihydroxy-5-methylphenyl)-3-hydroxy-6-methyl-2,4-cyclohexadien-1-one + NAD+ = (S)-usnate + NADH + H+
   enzyme: (S)-usnate reductase (EC 1.1.1.199)
   note: natural substrates, generic
   ids: KEGG R07345; MetaCyc 1.1.1.199-RXN; BRENDA BR36708
170. propane-1,2-diol + NADP+ = L-lactaldehyde + NADPH + H+
   enzyme: aldose reductase (EC 1.1.1.21); lactaldehyde reductase (NADPH) (EC 1.1.1.55)
   note: natural substrates
   ids: KEGG R02259; SABIO-RK 2227; BRENDA BR36719
171. menth-8-en-2-ol + NAD+ = menth-8-en-2-one + NADH + H+
   enzyme: dihydrocarveol dehydrogenase (EC 1.1.1.296)
   note: natural substrates
   ids: KEGG R08918; BRENDA BR48898
172. menth-8-ene-1,2-diol + NAD+ = 1-hydroxymenth-8-en-2-one + NADH + H+
   enzyme: limonene-1,2-diol dehydrogenase (EC 1.1.1.297)
   note: natural substrates
   ids: KEGG R08919; BRENDA BR48899
173. (-)-endo-fenchol + NADP+ = (+)-fenchone + NADPH + H+
   enzyme: (-)-endo-fenchol dehydrogenase (EC 1.1.1.322)
   note: natural substrates
   ids: BRENDA BR50012
174. L-threo-tetrahydrobiopterin + 2 NADP+ = 6-pyruvoyl-5,6,7,8-tetrahydropterin + 2 NADPH + 2 H+
   enzyme: sepiapterin reductase (L-erythro-7,8-dihydrobiopterin forming) (EC 1.1.1.153); sepiapterin reductase (L-threo-7,8-dihydrobiopterin forming) (EC 1.1.1.325)
   note: natural substrates
   ids: BRENDA BR50020
175. a very-long-chain (3R)-3-hydroxyacyl-CoA + NADP+ = a very-long-chain 3-oxoacyl-CoA + NADPH + H+
   enzyme: very-long-chain 3-oxoacyl-CoA reductase (EC 1.1.1.330)
   note: natural substrates, generic
   ids: BRENDA BR50139
176. D-altritol + NAD+ = D-tagatose + NADH + H+
   enzyme: D-altritol 5-dehydrogenase (EC 1.1.1.407)
   note: natural substrates
   ids: BRENDA BR51920
177. a (3R,4R)-3-[(1S)-1-hydroxyalkyl]-4-(hydroxymethyl)oxolan-2-one + NADP+ = a (3R,4R)-3-alkanoyl-4-(hydroxymethyl)oxolan-2-one + NADPH + H+
   enzyme: A-factor type gamma-butyrolactone 1'-reductase (1S-forming) (EC 1.1.1.413)
   note: natural substrates, generic
   ids: BRENDA BR52125
178. 1-hydroxy-2-propanone + NADH + H+ = propane-1,2-diol + NAD+
   enzyme: alcohol dehydrogenase (EC 1.1.1.1); 2-alkyn-1-ol dehydrogenase (EC 1.1.1.165); (R,R)-butanediol dehydrogenase (EC 1.1.1.4); glycerol dehydrogenase (EC 1.1.1.6)
   note: natural substrates
   ids: BRENDA BS165099
179. 5alpha-androstan-3alpha,17beta-diol + NAD+ = 5alpha-androstan-3alpha-ol-17-one + NADH
   enzyme:  (EC 1.1.1); indanol dehydrogenase (EC 1.1.1.112); 3(or 17)alpha-hydroxysteroid dehydrogenase (EC 1.1.1.209); 3alpha(17beta)-hydroxysteroid dehydrogenase (NAD+) (EC 1.1.1.239); 3(or 17)beta-hydroxysteroid dehydrogenase (EC 1.1.1.51); 17beta-estradiol 17-dehydrogenase (EC 1.1.1.62)
   note: natural substrates
   ids: SABIO-RK 11208,11506; BRENDA BS187038
180. propane-1,2-diol + NADP+ = lactaldehyde + NADPH
   enzyme: alcohol dehydrogenase (EC 1.1.1.1); alcohol dehydrogenase (NADP+) (EC 1.1.1.2); aldose reductase (EC 1.1.1.21); lactaldehyde reductase (NADPH) (EC 1.1.1.55)
   note: natural substrates
   ids: KEGG R02577; SABIO-RK 554; BRENDA BS187512
181. D-galacturonate + NAD+ + H2O = D-galactarate + NADH + H+
   enzyme: uronate dehydrogenase (EC 1.1.1.203)
   note: natural substrates
   ids: KEGG R01981; BRENDA BS187685
182. D-glucuronate + NAD+ + H2O = D-glucaric acid + NADH + H+
   enzyme: uronate dehydrogenase (EC 1.1.1.203)
   note: natural substrates
   ids: BRENDA BS187686
183. 2-oxoglutarate + NADH + H+ = 2-hydroxyglutarate + NAD+
   enzyme: L-lactate dehydrogenase (EC 1.1.1.27); D-2-hydroxyacid dehydrogenase (NADP+) (EC 1.1.1.272); D-lactate dehydrogenase (EC 1.1.1.28); L-2-hydroxycarboxylate dehydrogenase (NAD+) (EC 1.1.1.337); malate dehydrogenase (EC 1.1.1.37); glyoxylate reductase (NADP+) (EC 1.1.1.79); phosphoglycerate dehydrogenase (EC 1.1.1.95)
   note: natural substrates
   ids: KEGG R08198; SABIO-RK 9739; BRENDA BS187992
184. 3beta-hydroxy-5alpha-androstane-17-one + NAD+ = 5alpha-androstane-3,17-dione + NADH
   enzyme: 3beta-hydroxy-DELTA5-steroid dehydrogenase (EC 1.1.1.145); 3beta(or 20alpha)-hydroxysteroid dehydrogenase (EC 1.1.1.210); 3alpha(17beta)-hydroxysteroid dehydrogenase (NAD+) (EC 1.1.1.239); 3alpha-hydroxysteroid 3-dehydrogenase (EC 1.1.1.357); 3alpha-hydroxysteroid 3-dehydrogenase (Si-specific) (EC 1.1.1.50); 3(or 17)beta-hydroxysteroid dehydrogenase (EC 1.1.1.51)
   note: natural substrates
   ids: SABIO-RK 13781,14581; BRENDA BS188512,BS257033
185. 4-Carboxy-2-hydroxymuconate semialdehyde + NADP+ + H2O <=> (1E,3E)-4-Hydroxybuta-1,3-diene-1,2,4-tricarboxylate + NADPH + H+
   enzyme: 2-hydroxy-4-carboxymuconate semialdehyde hemiacetal dehydrogenase (EC 1.1.1.312)
   note: natural substrates
   ids: KEGG R04453; BRENDA BS189229
186. formaldehyde + 1-O-(2'-[N-acetyl-L-cysteinyl]amido-2'-deoxy-alpha-D-glucopyranosyl)-D-myo-inositol + NAD+ = S-formylmycothiol + NADH
   enzyme: S-(hydroxymethyl)mycothiol dehydrogenase (EC 1.1.1.306)
   note: natural substrates
   ids: KEGG R05307; SABIO-RK 4915; BRENDA BS189296
187. methylglyoxal + NADH = lactaldehyde + NAD+
   enzyme: alcohol dehydrogenase (EC 1.1.1.1); aldose reductase (EC 1.1.1.21); glycerol dehydrogenase (EC 1.1.1.6); methylglyoxal reductase (NADH) (EC 1.1.1.78)
   note: see R02527(R-form specific, ec 1.1.1.78); natural substrates
   ids: KEGG R02531; SABIO-RK 553; BRENDA BS353234
188. 2-acetolactate + NADPH = 2,3-dihydroxy-3-methylbutanoate + NADP+
   enzyme: ketol-acid reductoisomerase (NADP+) (EC 1.1.1.86)
   note: natural substrates
   ids: KEGG R03051; SABIO-RK 2897; BRENDA BS370490
189. corticosterone + NAD+ = 11-dehydrocorticosterone + NADH + H+
   enzyme:  (EC 1.1.1); 11beta-hydroxysteroid dehydrogenase (EC 1.1.1.146); 11beta-hydroxysteroid dehydrogenase (NAD+) (EC 1.1.1.B40)
   note: natural substrates
   ids: SABIO-RK 3598; BRENDA BS370902
190. 4-methylnitrosamine-1-(3-pyridiyl)-1-butanone + NADPH = 4-methylnitrosamine-1-(3-pyridiyl)-1-butanol + NADP+
   enzyme: 11beta-hydroxysteroid dehydrogenase (EC 1.1.1.146); carbonyl reductase (NADPH) (EC 1.1.1.184)
   note: natural substrates
   ids: BRENDA BS371981
191. 1'-hydroxy-2'-oxopropyltetrahydropterin + NADPH = L-erythrotetrahydrobiopterin + NADP+
   enzyme: sepiapterin reductase (L-erythro-7,8-dihydrobiopterin forming) (EC 1.1.1.153); aldose reductase (EC 1.1.1.21)
   note: natural substrates
   ids: BRENDA BS383524
192. 4-coumaryl acetate + NADPH + H+ = chavicol + acetate + NADP+
   enzyme: eugenol synthase (EC 1.1.1.318)
   note: natural substrates
   ids: BRENDA BS417857
193. (S)-3-sulfolactate + NADP+ = 3-sulfopyruvate + NADPH + H+
   enzyme: D-2-hydroxyacid dehydrogenase (NADP+) (EC 1.1.1.272);   (2R)-3-sulfolactate dehydrogenase (NADP+) (EC 1.1.1.338); L-2-hydroxycarboxylate dehydrogenase [NAD(P)+] (EC 1.1.1.375)
   note: see R05693; natural substrates
   ids: KEGG R05694; SABIO-RK 5290; BRENDA BS419707
194. 3-sulfopyruvate + NADH + H+ = 3-sulfolactate + NAD+
   enzyme: L-2-hydroxycarboxylate dehydrogenase (NAD+) (EC 1.1.1.337)
   note: natural substrates
   ids: KEGG R08590; BRENDA BS420009
195. D-galacturonate + NADH + H+ = L-galactonate + NAD+
   enzyme:  (EC 1.1.1); glucuronate reductase (EC 1.1.1.19); D-galacturonate reductase (EC 1.1.1.365)
   note: natural substrates
   ids: BRENDA BS426194
196. 2,3-butanedione + NADPH + H+ = (R)-2-hydroxy-3-oxo-butane + NADP+
   enzyme: (R)-specific secondary alcohol dehydrogenase (NADH) (EC 1.1.1.B4)
   note: natural substrates
   ids: KEGG R02856; BRENDA BS438688
197. 1,3,8-trihydroxynaphthalene + NADPH + H+ = vermelone + NADP+
   enzyme: tetrahydroxynaphthalene reductase (EC 1.1.1.252)
   note: natural substrates
   ids: KEGG R03322; BRENDA BS4450
198. D-galacturonate + NAD+ = D-galactaro-1,5-lactone + NADH + H+
   enzyme: uronate dehydrogenase (EC 1.1.1.203)
   note: natural substrates
   ids: BRENDA BS458604
199. methylglyoxal + NADH + H+ = (S)-lactaldehyde + NAD+
   enzyme: methylglyoxal reductase (NADPH) (EC 1.1.1.283); glycerol dehydrogenase (EC 1.1.1.6)
   note: natural substrates
   ids: BRENDA BS458659
200. N-Acetyl-alpha-D-glucosamine + NAD+ + H2O <=> N-Acetyl-D-glucosaminate + NADH + H+
   enzyme: N-acetylhexosamine 1-dehydrogenase (EC 1.1.1.240)
   note: natural substrates
   ids: KEGG R01202; MetaCyc N-ACETYLHEXOSAMINE-1-DEHYDROGENASE-RXN
201. L-Glucitol + NAD+ <=> L-Fructose + NADH + H+
   enzyme: D-iditol 2-dehydrogenase (EC 1.1.1.15)
   note: natural substrates
   ids: KEGG R08536; MetaCyc RXN-11826
202. 3-Benzylmalic acid + NAD+ <=> 2-Oxo-4-phenylbutyric acid + CO2 + NADH + H+
   enzyme:  (EC 1.1.1)
   note: natural substrates
   ids: MetaCyc RXN-14466
203. sn-glycerol 3-phosphate + acceptor = glycerone phosphate + reduced acceptor
   enzyme: glycerol-3-phosphate dehydrogenase (NAD+) (EC 1.1.1.8)
   note: natural substrates
   ids: SABIO-RK 393; BRENDA BR29378
204. gluconate + NADPH = D-glucose + NADP+
   enzyme: 3-methylbutanal reductase (EC 1.1.1.265); glucose/galactose 1-dehydrogenase (EC 1.1.1.360); glucose 1-dehydrogenase [NAD(P)+] (EC 1.1.1.47); glucose-6-phosphate dehydrogenase (NADP+) (EC 1.1.1.49)
   note: natural substrates
   ids: SABIO-RK 7127; BRENDA BS165087
205. gluconate + NADH = D-glucose + NAD+
   enzyme: inositol 2-dehydrogenase (EC 1.1.1.18); 3-methylbutanal reductase (EC 1.1.1.265); glucose/galactose 1-dehydrogenase (EC 1.1.1.360); glucose 1-dehydrogenase [NAD(P)+] (EC 1.1.1.47); glucose-6-phosphate dehydrogenase (NADP+) (EC 1.1.1.49)
   note: natural substrates
   ids: SABIO-RK 7125; BRENDA BS165087_WOP
206. 3-methyl-2-buten-1-ol + NAD+ = 3-methyl-2-buten-1-al + NADH
   enzyme: alcohol dehydrogenase (EC 1.1.1.1); geraniol dehydrogenase (NAD+) (EC 1.1.1.347); farnesol dehydrogenase (NAD+) (EC 1.1.1.354); allyl-alcohol dehydrogenase (EC 1.1.1.54); aryl-alcohol dehydrogenase (EC 1.1.1.90)
   note: natural substrates
   ids: SABIO-RK 12747; BRENDA BS188361
207. 5beta-androstane-3alpha,17beta-diol + NADP+ = 5beta-androstane-3alpha-ol-17-one + NADPH + H+
   enzyme: carbonyl reductase (NADPH) (EC 1.1.1.184); 17beta-estradiol 17-dehydrogenase (EC 1.1.1.62); testosterone 17beta-dehydrogenase (NADP+) (EC 1.1.1.64)
   note: natural substrates
   ids: SABIO-RK 11636; BRENDA BS188530
208. formaldehyde + glutathione + NAD+ = S-formylglutathione + NADH + H+
   enzyme: S-(hydroxymethyl)glutathione dehydrogenase (EC 1.1.1.284)
   note: natural substrates
   ids: SABIO-RK 161; BRENDA BS189060
209. NADPH + H+ + duroquinone = NADP+ + duroquinol
   enzyme: prostaglandin-F synthase (EC 1.1.1.188); nicotine blue oxidoreductase (EC 1.1.1.328); 3alpha-hydroxysteroid 3-dehydrogenase (Si-specific) (EC 1.1.1.50)
   note: natural substrates
   ids: SABIO-RK 10081; BRENDA BS260149
210. L-glucose + NAD+ = L-glucono-1,5-lactone + NADH
   enzyme: D-threo-aldose 1-dehydrogenase (EC 1.1.1.122); scyllo-inositol 2-dehydrogenase (NAD+) (EC 1.1.1.370)
   note: natural substrates
   ids: SABIO-RK 15731; BRENDA BS289836
211. L-xylose + NAD+ = L-xylono-1,5-lactone + NADH
   enzyme: pyridoxal 4-dehydrogenase (EC 1.1.1.107); D-threo-aldose 1-dehydrogenase (EC 1.1.1.122)
   note: natural substrates
   ids: SABIO-RK 7996; BRENDA BS289838
212. 3-amino-3-deoxy-D-arabinose + NAD+ = 3-amino-3-deoxy-D-arabino-1,5-lactone + NADH
   enzyme: D-threo-aldose 1-dehydrogenase (EC 1.1.1.122)
   note: natural substrates
   ids: SABIO-RK 11178; BRENDA BS289842
213. 7beta-hydroxycholesterol + NADP+ = 7-oxocholesterol + NADPH
   enzyme: 11beta-hydroxysteroid dehydrogenase (EC 1.1.1.146); 7beta-hydroxysteroid dehydrogenase (NADP+) (EC 1.1.1.201); 11beta-hydroxysteroid dehydrogenase (NAD+) (EC 1.1.1.B40)
   note: natural substrates
   ids: SABIO-RK 7919,7920; BRENDA BS370838
214. ethyl 4-chloroacetoacetate + NADPH + H+ = ethyl (S)-4-chloro-3-hydroxybutanoate + NADP+
   enzyme: carbonyl reductase (NADPH) (EC 1.1.1.184); alcohol dehydrogenase (NADP+) (EC 1.1.1.2); (S)-specific secondary alcohol dehydrogenase (EC 1.1.1.B3); 3-quinuclidinone reductase (NADPH) (EC 1.1.1.B51)
   note: natural substrates
   ids: SABIO-RK 8048; BRENDA BS370953
215. 4-oxonon-2-enal + NADPH + H+ = 1-hydroxynon-2-en-4-one + NADP+
   enzyme: carbonyl reductase (NADPH) (EC 1.1.1.184)
   note: natural substrates
   ids: SABIO-RK 6486; BRENDA BS383034
216. 4-oxonon-2-enal + NADPH + H+ = 4-hydroxynon-2-enal + NADP+
   enzyme: carbonyl reductase (NADPH) (EC 1.1.1.184); 3alpha-hydroxysteroid 3-dehydrogenase (Re-specific) (EC 1.1.1.213); 3alpha(17beta)-hydroxysteroid dehydrogenase (NAD+) (EC 1.1.1.239); testosterone 17beta-dehydrogenase (NADP+) (EC 1.1.1.64)
   note: natural substrates
   ids: SABIO-RK 6487; BRENDA BS383035
217. 4-oxonon-2-enal + NADPH + H+ = 4-oxononanal + NADP+
   enzyme: carbonyl reductase (NADPH) (EC 1.1.1.184)
   note: natural substrates
   ids: SABIO-RK 6488; BRENDA BS383036
218. daunorubicin + NADPH + H+ = daunorubicinol + NADP+
   enzyme: 20alpha-hydroxysteroid dehydrogenase (EC 1.1.1.149); carbonyl reductase (NADPH) (EC 1.1.1.184); 3alpha(17beta)-hydroxysteroid dehydrogenase (NAD+) (EC 1.1.1.239)
   note: natural substrates
   ids: SABIO-RK 12037; BRENDA BS383121
219. doxorubicin + NADPH + H+ = doxorubicinol + NADP+
   enzyme: carbonyl reductase (NADPH) (EC 1.1.1.184); alcohol dehydrogenase (NADP+) (EC 1.1.1.2)
   note: natural substrates
   ids: SABIO-RK 12036; BRENDA BS383131
220. glutathione-4-oxonon-2-enal + NADPH + H+ = glutathione-4-hydroxynon-2-enal + NADP+
   enzyme: carbonyl reductase (NADPH) (EC 1.1.1.184)
   note: natural substrates
   ids: SABIO-RK 6511; BRENDA BS383173
221. L-epi-2-inosose + NADH + H+ = myo-inositol + NAD+
   enzyme: scyllo-inositol 2-dehydrogenase (NAD+) (EC 1.1.1.370)
   note: natural substrates
   ids: SABIO-RK 15733; BRENDA BS460204
222. 2-ethylbenzoate + NADP+ = 2-formylbenzoate + NADPH + H+
   enzyme: alcohol dehydrogenase (NADP+) (EC 1.1.1.2);  (EC 1.1.1.co)
   note: natural substrates
   ids: MetaCyc RXN-18386; SABIO-RK 10860
223. D-Iditol + NAD+ = keto-D-sorbose + NADH + H+
   enzyme: L-iditol 2-dehydrogenase (EC 1.1.1.14); D-iditol 2-dehydrogenase (EC 1.1.1.15)
   note: natural substrates
   ids: MetaCyc D-IDITOL-2-DEHYDROGENASE-RXN; SABIO-RK 2756
224. 3-hydroxypentan-2-one + NADP+ = 2,3-pentane-dione + NADPH + H+
   enzyme:  (EC 1.1.1); L-xylulose reductase (EC 1.1.1.10); 3alpha-hydroxysteroid 3-dehydrogenase (Si-specific) (EC 1.1.1.50)
   note: natural substrates
   ids: MetaCyc RXN-22702; SABIO-RK 8047
225. D-Glucose + NADP+ <=> D-Glucono-1,4-lactone + NADPH + H+
   enzyme: glucose 1-dehydrogenase (NADP+) (EC 1.1.1.119)
   note: possibly intermediate ([CPD:C00198], see R07147); natural substrates
   ids: KEGG R00301
226. Oxaloglutarate <=> 2-Oxoadipate + CO2
   enzyme: isocitrate-homoisocitrate dehydrogenase (EC 1.1.1.286); homoisocitrate dehydrogenase (EC 1.1.1.87)
   note: second step of R01934 (R04862 + R01936)   following after R04862; natural substrates
   ids: KEGG R01936
227. dTDP-glucose + 2 NADP+ + H2O <=> dTDP-D-glucuronate + 2 NADPH + 2 H+
   enzyme:  (EC 1.1.1)
   note: natural substrates
   ids: KEGG R02983
228. (S)-Mandelate + NAD+ <=> alpha-Oxo-benzeneacetic acid + NADH + H+
   enzyme:  (EC 1.1.1)
   note: natural substrates
   ids: KEGG R03792
229. dTDP-galactose + H2O + 2 NAD+ <=> dTDP-D-galacturonate + 2 NADH + 2 H+
   enzyme: dTDP-galactose 6-dehydrogenase (EC 1.1.1.186)
   note: NADP+ (see R07150); natural substrates
   ids: KEGG R03826
230. 7alpha-Hydroxycholesterol + NADP+ <=> 7alpha-Hydroxycholest-4-en-3-one + NADPH + H+
   enzyme: cholest-5-ene-3beta,7alpha-diol 3beta-dehydrogenase (EC 1.1.1.181)
   note: NAD+ ( see R04263); natural substrates
   ids: KEGG R04264
231. Lathosterol + CO2 + 4 H2O + 3 NADP+ <=> Methostenol + 3 Oxygen + 3 NADPH + 3 H+
   enzyme: 3beta-hydroxysteroid-4alpha-carboxylate 3-dehydrogenase (decarboxylating) (EC 1.1.1.170); 3beta-hydroxysteroid 3-dehydrogenase (EC 1.1.1.270)
   note: methylsterol demethylase 1.14.18.9 + 1.1.1.170 + 1.1.1.270   multi-step reaction; natural substrates, multi-step reaction
   ids: KEGG R04328
232. 3alpha,7alpha,26-Trihydroxy-5beta-cholestane + NAD+ <=> 3alpha,7alpha-Dihydroxy-5beta-cholestan-26-al + NADH + H+
   enzyme: alcohol dehydrogenase (EC 1.1.1.1)
   note: natural substrates
   ids: KEGG R04805
233. Homoisocitrate + NAD+ <=> Oxaloglutarate + NADH + H+
   enzyme: isocitrate-homoisocitrate dehydrogenase (EC 1.1.1.286); homoisocitrate dehydrogenase (EC 1.1.1.87)
   note: first step of R01934 (R04862 + R01936)   subsequently R01936; natural substrates
   ids: KEGG R04862
234. 3-Dehydroecdysone + NADH + H+ <=> 3-Epiecdysone + NAD+
   enzyme:  (EC 1.1.1)
   note: 3-dehydroecdysone 3alpha-reductase; natural substrates
   ids: KEGG R08140
235. 3-Alkylmalic acid <=> Aliphatic oxo acid + CO2
   enzyme:  (EC 1.1.1)
   note: a part of chain-elongation cycle (see R08792)   incomplete reaction (unidentified acceptor, possibly NAD+[CPD:C00003], similar to ec 1.1.1.85, R04426+R01652)   general reaction (see R08621, R08625, R08629, R08636, R08642 and R08646); natural substrates
   ids: KEGG R08682
236. Cholesterol + NAD+ <=> Cholest-4-en-3-one + NADH + H+
   enzyme: 3beta-hydroxy-DELTA5-steroid dehydrogenase (EC 1.1.1.145)
   note: natural substrates, multi-step reaction
   ids: 
237. 3-Ketoglutaryl-[acp] methyl ester + NADPH + H+ <=> 3-Hydroxyglutaryl-[acp] methyl ester + NADP+
   enzyme: 3-oxoacyl-[acyl-carrier-protein] reductase (EC 1.1.1.100)
   note: natural substrates
   ids: 
238. beta-Citronellol + NAD+ <=> (R)-(+)-Citronellal + NADH + H+
   enzyme:  (EC 1.1.1)
   note: natural substrates
   ids: 
239. (-)-Citronellol + NAD+ <=> (S)-(-)-Citronellal + NADH + H+
   enzyme:  (EC 1.1.1)
   note: natural substrates
   ids: 
240. S-(Hydroxymethyl)mycothiol + NAD+ + H2O <=> Formate + Mycothiol + NADH + H+
   enzyme: S-(hydroxymethyl)mycothiol dehydrogenase (EC 1.1.1.306)
   note: natural substrates
   ids: 
241. D-Glucuronate + NAD+ <=> D-Glucaro-1,5-lactone + NADH + H+
   enzyme: uronate dehydrogenase (EC 1.1.1.203)
   note: natural substrates
   ids: 
242. beta-D-Glucose 6-phosphate + NAD+ <=> D-Glucono-1,5-lactone 6-phosphate + NADH + H+
   enzyme: glucose-6-phosphate dehydrogenase [NAD(P)+] (EC 1.1.1.363); glucose-6-phosphate dehydrogenase (NAD+) (EC 1.1.1.388)
   note: natural substrates
   ids: 
243. 5-Hydroxypentanoate + NAD+ <=> 5-Oxopentanoate + NADH + H+
   enzyme:  (EC 1.1.1)
   note: natural substrates
   ids: 
244. dTDP-3,4-dioxo-2,6-dideoxy-D-glucose + NADPH + H+ <=> dTDP-4-oxo-2,6-dideoxy-D-allose + NADP+
   enzyme:  (EC 1.1.1)
   note: natural substrates
   ids: 
245. 5-epi-Valiolone 7-phosphate + NADH + H+ <=> 5-epi-Valiolol 7-phosphate + NAD+
   enzyme:  (EC 1.1.1)
   note: natural substrates
   ids: 
246. Ribostamycin + NAD+ <=> 3''-Oxoribostamycin + NADH + H+
   enzyme:  (EC 1.1.1)
   note: natural substrates
   ids: 
247. 3''-Oxoribostamycin + NADPH + H+ <=> Xylostasin + NADP+
   enzyme:  (EC 1.1.1)
   note: natural substrates
   ids: 
248. 4'-Oxolividamine + NADPH + H+ <=> Lividamine + NADP+
   enzyme:  (EC 1.1.1)
   note: natural substrates
   ids: 
249. 4'-Oxonebramine + NADPH + H+ <=> Nebramine + NADP+
   enzyme:  (EC 1.1.1)
   note: natural substrates
   ids: 
250. Gentamicin A2 + NAD+ <=> 3''-Oxogentamicin A2 + NADH + H+
   enzyme:  (EC 1.1.1)
   note: natural substrates
   ids: 
251. dTDP-glucose + 2 NAD+ + H2O <=> dTDP-D-glucuronate + 2 NADH + 2 H+
   enzyme:  (EC 1.1.1)
   note: natural substrates
   ids: 
252. dTDP-D-glucuronate + NAD+ <=> dTDP-4-oxo-alpha-D-xylose + CO2 + NADH + H+
   enzyme:  (EC 1.1.1)
   note: natural substrates
   ids: 
253. dTDP-4-oxo-2-deoxy-alpha-D-pentos-2-ene + NADPH + H+ <=> dTDP-4-oxo-2-deoxy-beta-L-xylose + NADP+
   enzyme:  (EC 1.1.1)
   note: natural substrates
   ids: 
254. Narcotoline hemiacetal + NAD+ <=> Narcotoline + NADH + H+
   enzyme: noscapine synthase (EC 1.1.1.415)
   note: natural substrates
   ids: 
255. 6-Lactoyl-5,6,7,8-tetrahydropterin <=> 6-(1'-Hydroxy-2'-oxopropyl)-tetrahydropterin
   enzyme: sepiapterin reductase (L-erythro-7,8-dihydrobiopterin forming) (EC 1.1.1.153)
   note: natural substrates
   ids: 
256. 6-(1'-Hydroxy-2'-oxopropyl)-tetrahydropterin + NADP+ <=> 6-Pyruvoyltetrahydropterin + NADPH + H+
   enzyme: sepiapterin reductase (L-erythro-7,8-dihydrobiopterin forming) (EC 1.1.1.153); 3alpha-hydroxysteroid 3-dehydrogenase (Re-specific) (EC 1.1.1.213)
   note: natural substrates
   ids: 
257. D-arabinofuranose + NADP+ = D-arabinono-1,4-lactone + NADPH + H+
   enzyme: D-arabinose 1-dehydrogenase [NAD(P)+] (EC 1.1.1.117)
   note: natural substrates
   ids: MetaCyc 1.1.1.117-RXN
258. D-arabinofuranose + NAD+ = D-arabinono-1,4-lactone + NADH + H+
   enzyme: D-arabinose 1-dehydrogenase [NAD(P)+] (EC 1.1.1.117)
   note: natural substrates
   ids: MetaCyc 1.1.1.117-RXN_WOP
259. D-sorbitol + NADP+ = keto-L-sorbose + NADPH + H+
   enzyme: sorbose reductase (EC 1.1.1.289)
   note: natural substrates
   ids: MetaCyc 1.1.1.289-RXN
260. keto-D-fructose + NADP+ = NADPH + 5-dehydro-D-fructose + H+
   enzyme: fructose 5-dehydrogenase (NADP+) (EC 1.1.1.124)
   note: natural substrates
   ids: MetaCyc FRUCTOSE-5-DEHYDROGENASE-NADP+-RXN